Organism: Homo sapiens

Subunits
RNA polymerase II subunit A C-terminal domain phosphatase (CTDP1, UniProt Q9Y5B0), EC 3.1.3.16. Processively dephosphorylates 'Ser-2' and 'Ser-5' of the heptad repeats YSPTSPS in the C-terminal domain of the largest RNA polymerase II subunit. This promotes the activity of RNA polymerase II. Plays a role in the exit from mitosis by dephosphorylating crucial mitotic substrates (USP44, CDC20 and WEE1) that are required for M-phase-promoting factor (MPF)/CDK1 inactivation.
Enhancer of rudimentary homolog (ERH, UniProt P84090). May have a role in the cell cycle.
General transcription factor IIF subunit 1 (GTF2F1, UniProt P35269). TFIIF is a general transcription initiation factor that binds to RNA polymerase II and helps to recruit it to the initiation complex in collaboration with TFIIB. It promotes transcription elongation.
DNA-directed RNA polymerase II subunit RPB2 (POLR2B, UniProt P30876), EC 2.7.7.6. DNA-dependent RNA polymerase catalyzes the transcription of DNA into RNA using the four ribonucleoside triphosphates as substrates. Second largest component of RNA polymerase II which synthesizes mRNA precursors and many functional non-coding RNAs. Proposed to contribute to the polymerase catalytic activity and forms the polymerase active center together with the largest subunit. Pol II is the central component of the basal RNA polymerase II transcription machinery. It is composed of mobile elements that move relative to each other. RPB2 is part of the core element with the central large cleft, the clamp element that moves to open and close the cleft and the jaws that are thought to grab the incoming DNA template (By similarity).
Protein arginine N-methyltransferase 5 (PRMT5, UniProt O14744), EC 2.1.1.-; 2.1.1.125. Arginine methyltransferase that can both catalyze the formation of omega-N monomethylarginine (MMA) and symmetrical dimethylarginine (sDMA), with a preference for the formation of MMA. Specifically mediates the symmetrical dimethylation of arginine residues in the small nuclear ribonucleoproteins Sm D1 (SNRPD1) and Sm D3 (SNRPD3); such methylation being required for the assembly and biogenesis of snRNP core particles. Methylates SUPT5H. Mono- and dimethylates arginine residues of myelin basic protein (MBP) in vitro. Plays a role in the assembly of snRNP core particles. May play a role in cytokine-activated transduction pathways. Negatively regulates cyclin E1 promoter activity and cellular proliferation. May regulate the SUPT5H transcriptional elongation properties. May be part of a pathway that is connected to a chloride current, possibly through cytoskeletal rearrangement. Methylates histone H2A and H4 'Arg-3' during germ cell development. Methylates histone H3 'Arg-8', which may repress transcription. Methylates the Piwi proteins (PIWIL1, PIWIL2 and PIWIL4), methylation of Piwi proteins being required for the interaction with Tudor domain-containing proteins and subsequent localization to the meiotic nuage. Methylates RPS10. Attenuates EGF signaling through the MAPK1/MAPK3 pathway acting at 2 levels. First, monomethylates EGFR; this enhances EGFR 'Tyr-1197' phosphorylation and PTPN6 recruitment, eventually leading to reduced SOS1 phosphorylation. Second, methylates RAF1 and probably BRAF, hence destabilizing these 2 signaling proteins and reducing their catalytic activity. Required for induction of E-selectin and VCAM-1, on the endothelial cells surface at sites of inflammation. Methylates HOXA9. Methylates and regulates SRGAP2 which is involved in cell migration and differentiation.
Serine/threonine-protein kinase 38 (STK38, UniProt Q15208), EC 2.7.11.1. Negative regulator of MAP3K1/2 signaling. Converts MAP3K2 from its phosphorylated form to its nonphosphorylated form and inhibits autophosphorylation of MAP3K2
Methylosome protein 50 (WDR77, UniProt Q9BQA1). Non-catalytic component of the 20S PRMT5-containing methyltransferase complex, which modifies specific arginines to dimethylarginines in several spliceosomal Sm proteins and histones. This modification targets Sm proteins to the survival of motor neurons (SMN) complex for assembly into small nuclear ribonucleoprotein core particles. Might play a role in transcription regulation. The 20S PRMT5-containing methyltransferase complex also methylates the Piwi proteins (PIWIL1, PIWIL2 and PIWIL4), methylation of Piwi proteins being required for the interaction with Tudor domain-containing proteins and subsequent localization to the meiotic nuage.

Enzyme or complex: FCP1-associated protein complex